Organism: Homo sapiens
Source: iPTMnet

Substrates (phosphorylation sites) (1):
- ACIN1 (apoptotic chromatin condensation inducer 1): S1180 (neXtProt); S1180 (SIGNOR); S1180 (UniProt); PMID 18559500, 19592491, 21056976

Enzyme: SRPK2 (SRSF protein kinase 2)
